Geci2022 (BioModels MODEL2301120001)

The population genetics and population dynamics model describes how a gene drive would increase in frequency through its molecular activities and then suppress a population
Publication: Gene drive designs for efficient and localisable population suppression using Y-linked editors. | René Geci, Willis K, Burt A | PLoS genetics , 12/ 2022 , Volume 18 , Issue 12 , pages: e1010550 , DOI: 10.1371/journal.pgen.1010550 | Dept. of Life Sciences, Imperial College London, Silwood Park, United Kingdom. | The sterile insect technique (SIT) has been successful in controlling some pest species but is not practicable for many others due to the large number of individuals that need to be reared and released. Previous computer modelling has demonstrated that the release of males carrying a Y-linked editor that kills or sterilises female descendants could be orders of magnitude more efficient than SIT while still remaining spatially restricted, particularly if combined with an autosomal sex distorter. In principle, further gains in efficiency could be achieved by using a self-propagating double drive design, in which each of the two components (the Y-linked editor and the sex ratio distorter) boosted the transmission of the other. To better understand the expected dynamics and impact of releasing constructs of this new design we have analysed a deterministic population genetic and population dynamic model. Our modelling demonstrates that this design can suppress a population from very low release rates, with no invasion threshold. Importantly, the design can work even if homing rates are low and sex chromosomes are silenced at meiosis, potentially expanding the range of species amenable to such control. Moreover, the predicted dynamics and impacts can be exquisitely sensitive to relatively small (e.g., 25%) changes in allele frequencies in the target population, which could be exploited for sequence-based population targeting. Analysis of published Anopheles gambiae genome sequences indicates that even for weakly differentiated populations with an FST of 0.02 there may be thousands of suitably differentiated genomic sites that could be used to restrict the spread and impact of a release. Our proposed design, which extends an already promising development pathway based on Y-linked editors, is therefore a potentially useful addition to the menu of options for genetic biocontrol.

Format: Other